DTMP biosynthesis via salvage pathway in Proteus mirabilis (strain HI4320)

Class: Pyrimidine metabolism

Sub-pathway: dTMP from thymine
Step 1 of 2: Thymidine phosphorylase, gene deoA (PMI2415), UniProt B4EWA3, EC 2.4.2.4
  thymidine + phosphate = 2-deoxy-alpha-D-ribose 1-phosphate + thymine [RHEA:16037]
  Function: The enzymes which catalyze the reversible phosphorolysis of pyrimidine nucleosides are involved in the degradation of these compounds and in their utilization as carbon and energy sources, or in the rescue of pyrimidine bases for nucleotide synthesis.
  Evidence for the pathway: by sequence model
